Relations of Homo sapiens IGSF9B in Comparative Toxicogenomics Database, through Pathway Commons

IGSF9B is affected by 17beta-estradiol [PMID 31614463]; 4,4'-sulfonyldiphenol [PMID 31601247]; Arsenic [PMID 25304211]; FR900359 [PMID 37730182]; aflatoxin B1 [PMID 27153756, 30157460]; benzo[a]pyrene [PMID 27901495]; benzo[e]pyrene [PMID 30157460]; carbamazepine [PMID 25979313]; cisplatin [PMID 27392435]; doxorubicin [PMID 29803840]; lead(0) [PMID 28903495]; methapyrilene [PMID 30157460]; propofol [PMID 35238236]; silicon dioxide [PMID 23806026]; sodium arsenite [PMID 28589171]; sunitinib [PMID 31533062]; valproic acid [PMID 25979313, 29154799].